Biotransformation rule bt0189: 5-Hydroxy-pyrrole derivative -> 5-Oxo-4,5-dihydro-pyrrole derivative (EAWAG-BBD)

Aerobic Likelihood: Very likely
EAWAG-BBD Reaction(s):
- 5-Hydroxypyrrole-2-carboxylate (Oc1ccc([nH]1)C([O-])=O) => 5-Oxo-4,5-dihydropyrrole-2-carboxylate ([O-]C(=O)C1=CCC(=O)N1); catalysed by 5-hydroxypyrrole-2-carboxylate tautomerase (EC 5.3.2.-); reference: Hormann, K., & Andreesen, J. A. (1991). A flavin-dependent oxygenase reaction initiates the degradation of pyrrole-2-carboxylate in Arthrobacter strain Py1 (DSM 6386). Archives of Microbiology, 157, 43-48.
Enzymes whose known reactions match this rule in silico (enviLink): 5-hydroxypyrrole-2-carboxylate tautomerase (EC 5.3.2.-).